Causal activity model. Organism: Homo sapiens.

1. cargo adaptor activity, enabled by GOLPH3 [direct assay: PMID 34473204, PMID 39587297]
   input: LYSET [PMID 39587297]
   occurs in: Golgi cisterna membrane [PMID 39587297]
   part of: retrograde transport, vesicle recycling within Golgi (part of protein retention in Golgi apparatus) [PMID 33749896, PMID 39587297]
   indirectly positively regulates (+) step 3 (LYSET molecular adaptor activity) [mutant phenotype: PMID 39587297]

2. cargo adaptor activity, enabled by GOLPH3L [direct assay: PMID 34473204]
   input: LYSET [PMID 39587297]
   occurs in: Golgi membrane [PMID 23345592]
   part of: retrograde transport, vesicle recycling within Golgi (part of protein retention in Golgi apparatus) [PMID 39587297]
   indirectly positively regulates (+) step 3 (LYSET molecular adaptor activity) [genetic interaction: PMID 39587297]

3. molecular adaptor activity, enabled by LYSET [direct assay: PMID 36074821, PMID 36096887]
   input: GNPTAB [PMID 36074821, PMID 39587297]
   occurs in: Golgi cis cisterna membrane [PMID 36074821, PMID 39587297]
   part of: protein retention in Golgi apparatus (part of lysosome organization) [PMID 36074821, PMID 39587297]
   directly positively regulates (+) step 4 (GNPTAB UDP-N-acetylglucosamine-lysosomal-enzyme N-acetylglucosaminephosphotransferase activity) [mutant phenotype: PMID 36074821, PMID 39587297]

4. UDP-N-acetylglucosamine-lysosomal-enzyme N-acetylglucosaminephosphotransferase activity, enabled by GNPTAB (part of UDP-N-acetylglucosamine-lysosomal-enzyme N-acetylglucosaminephosphotransferase complex) [direct assay: PMID 19955174]
   input: B4GALT5 [PMID 39587297]
   occurs in: lumenal side of cis-Golgi cisternae membrane [PMID 39587297]
   part of: N-glycan processing to lysosome (part of protein targeting to lysosome) [PMID 39587297]
   provides input for step 6 (IGF2R cargo receptor activity) [mutant phenotype: PMID 39587297]

5. aspartic endopeptidase activity, intramembrane cleaving, enabled by SPPL3 [mutant phenotype: PMID 39587297]
   input: B4GALT5 [PMID 39587297]
   occurs in: Golgi membrane [PMID 16829952]
   part of: membrane protein ectodomain proteolysis (part of protein targeting to lysosome) [PMID 39587297]
   provides input for step 6 (IGF2R cargo receptor activity) [mutant phenotype: PMID 39587297]

6. cargo receptor activity, enabled by IGF2R [direct assay: PMID 10799489]
   input: B4GALT5 [PMID 39587297]
   occurs in: trans-Golgi network membrane [PMID 10799489]
   part of: protein targeting to lysosome [PMID 10799489, PMID 39587297]

Gene products: B4GALT5, GNPTAB, GOLPH3, GOLPH3L, IGF2R, LYSET, SPPL3

Model: M6P tagging via GOLPH3/GOLPH3L-retained LYSET-GNPT (Human)
2026-10-20: B4GALT5 activity unit added earlier today removed again at curator request (no evidence for a causal link downstream of IGF2R). CTSL/HEXB removal kept.
2026-10-20: CTSL and HEXB removed as inputs of GNPTAB and IGF2R; B4GALT5 kept as the only cargo input. Added B4GALT5 activity unit (GO:0008489; GlcCer CHEBI:22801 -> LacCer CHEBI:17950, both located in GO:0160289; part of GO:0001572), regulated by GOLPH3 (indirectly positively regulates, IMP PMID:33749896), as in gomodel:6ab067da00000385.
Built by claude4go 2026-09-23 from Brauer et al 2024 EMBO J (PMID:39587297, full text read). GOLPH3 and GOLPH3L are functionally redundant COPI adaptors that bind LYSET (co-IP of GOLPH3 with LYSET and with the LYSET-GNPTAB complex; AlphaFold contacts via LYSET R37/R39) and retain it in the Golgi; in GOLPH3/GOLPH3L double-KO (not single-KO) LYSET and GNPT are lost from the Golgi, degraded in lysosomes (rescued by bafilomycin/protease inhibitors), M6P tagging of soluble lysosomal enzymes fails and their immature precursors are hypersecreted; GOLPH3 WT but not the PI4P-binding mutant R90L rescues. LYSET is modelled as a molecular adaptor retaining/activating GNPTAB (Richards 2022 PMID:36074821, Pechincha 2022 PMID:36096887); GNPTAB is the catalytic subunit, part of the GNPT complex GO:0070622 (with GNPTG, PMID:26385638). Second branch: SPPL3 cleaves B4GALT5 off its membrane anchor and the soluble ectodomain is M6P-tagged (anti-M6P precipitation of B4GALT5-V5; absent in GNPTAB/LYSET KO) and sorted by the M6P receptor (ammonium chloride causes its secretion; SPPL3 KO and D271N abolish it). GOLPH3L edges are IGI with GOLPH3 (double vs single KO). IGF2R chosen as the MPR (CI-MPR-deficient mouse serum has soluble B4GALT5, Qian 2008 cited); M6PR likely redundant, not modelled. Lysosomal degradation of B4GALT5 is 'likely' per the authors and not modelled. GOLPH3->LYSET is 'indirectly positively regulates' (retention/level control, not catalysis); LYSET->GNPTAB is direct (physical complex).
Curated with GO AI HUB. GOLPH3 and GOLPH3L redundantly retain LYSET, and thereby the GNPT complex, in the Golgi, enabling mannose 6-phosphate tagging and MPR sorting of B4GALT5 after SPPL3 cleavage (Brauer 2024).